Vegfd (MGI:MGI:108037)
Organism: Mus musculus
Type: Gene Ontology causal activity model

Annotated activities:
- Vegfd has growth factor activity [direct assay: PMID 8876195]
- Vegfd has identical protein binding; input Vegfd [physical interaction: PMID 11279005]
- Vegfd acts causally upstream of or within response to bacterium [expression pattern: PMID 23012479]
- Vegfd acts causally upstream of or within vascular endothelial growth factor receptor signaling pathway [genetic interaction: PMID 11574540]
- Vegfd acts causally upstream of or within cell population proliferation (acts on population of fibroblast) [direct assay: PMID 8876195]
- Vegfd acts causally upstream of or within positive regulation of cell population proliferation [direct assay: PMID 11606379]
- Vegfd has not vascular endothelial growth factor receptor 2 binding [direct assay: PMID 11136737]
- Vegfd has protein binding; input Flt4 [physical interaction: PMID 11279005]
- Vegfd has vascular endothelial growth factor receptor 3 binding [direct assay: PMID 11279005]
Other statements:
- Vegfd (located in extracellular region) [direct assay: PMID 11574540]
- Vegfd (located in extracellular region) [direct assay: PMID 8876195]